Reaction class: C1a-C2a:*-*:C2c-C2y; C1b-C1x:C2c+*-*+C1y:C1b-C1x; C1b-C1x:O2b+*-*+C1y:C2b-C1y; C2b-C1y:*-C1x:C1b+C2c-C1x+C1z; C2b-C1y:*-C1x:C1b+C2c-C1x+C2y; C2c-C1z:*-C2y:C1a+C1a+C2b-C1a+C1a+C1y; C2c-C2y:C1b+*-*+C1z:C1a+C2b-C2a+C1y
KEGG reaction class RC02304 (atom-type changes at the reaction centre, the different atoms and the matched atoms)

[Substrate-product pairs]
  Geranyl diphosphate / Camphene
  Geranyl diphosphate / (+)-Camphene
  Geranyl diphosphate / (-)-Camphene

[Reactions]
  Geranyl diphosphate <=> Camphene + Diphosphate (R02011)
  Geranyl diphosphate <=> (+)-Camphene + Diphosphate (R09971)
  Geranyl diphosphate <=> (-)-Camphene + Diphosphate (R09972)

[Pathways]
  Monoterpenoid biosynthesis (rn00902)
  Metabolic pathways (rn01100)
  Biosynthesis of secondary metabolites (rn01110)

[Orthologs]
  (-)-camphene/tricyclene/(4S)-limonene/myrcene synthase [EC:4.2.3.117 4.2.3.105 4.2.3.16 4.2.3.15] (K21925)
  (-)-camphene synthase [EC:4.2.3.117] (K22208)
